MetaCyc pathway: UDP-N-acetyl-β-L-fucosamine biosynthesis

4 reactions in ModelSEED biochemistry, ordered through shared intermediates.

1. rxn16543 | UDP-N-acetylglucosamine hydro-lyase (inverting; UDP-2-acetamido-2,6-dideoxy-beta-L-arabino-hexos-4-ulose-forming) | UDP-N-acetylglucosamine => H2O + UDP-2-acetamido-2,6-dideoxy-beta-L-arabino-hexos-4-ulose | EC 4.2.1.115
2. rxn47492 | unnamed reaction | UDP-2-acetamido-2,6-dideoxy-beta-L-arabino-hexos-4-ulose <=> UDP-2-acetamido-2,6-dideoxy-beta-L-lyxo-4-hexulose | dG'0 0.0 +/- 0.0 kcal/mol (eQuilibrator)
3. rxn40418 | UDP-2-acetamido-2,6-dideoxy-beta-L-talose 2-epimerase | UDP-2-acetamido-2,6-dideoxy-beta-L-talose <=> UDP-N-acetyl-beta-L-fucosamine | EC 5.1.3.28; dG'0 0.0 +/- 0.0 kcal/mol (eQuilibrator)
4. rxn44590 | unnamed reaction | NAD-P-OR-NOP + UDP-2-acetamido-2,6-dideoxy-beta-L-talose <=> H+ + NADH-P-OR-NOP + UDP-2-acetamido-2,6-dideoxy-beta-L-lyxo-4-hexulose

Classes: UDP-sugar Biosynthesis; Sugar Nucleotide Biosynthesis; Sugar Biosynthesis; Carbohydrate Biosynthesis

Contained in: superpathway of UDP-N-acetylglucosamine-derived O-antigen building blocks biosynthesis